Target: ESRP2
Organism: Homo sapiens
Identifier: Q9H6T0
Protein name: Epithelial splicing regulatory protein 2

Regulation collected from pathway and interaction resources:
- RNF111 (E3 ubiquitin-protein ligase Arkadia) activates ESRP2 [SIGNOR; PMID 26522722]
- AR (Androgen receptor) regulates transcription of ESRP2 [HTRIdb; PMID 20610535]
- CTCF (Transcriptional repressor CTCF) represses transcription of ESRP2 [ORegAnno, PAZAR, DoRothEA confidence A; PMID 22951020]
- E2F4 (Transcription factor E2F4) regulates transcription of ESRP2 [HTRIdb; PMID 17531812]
- ZEB1 (Zinc finger E-box-binding homeobox 1) represses transcription of ESRP2 [ARACNe-GTEx, ExTRI, NTNU.Curated, ReMap, DoRothEA confidence C; PMID 22037216]
- ZEB2 (Zinc finger E-box-binding homeobox 2) represses transcription of ESRP2 [ExTRI, NTNU.Curated; PMID 22037216]

Intercellular roles and location: intracellular